EC 1.3.1.56: cis-2,3-dihydrobiphenyl-2,3-diol dehydrogenase (BRENDA)
Reaction: cis-3-phenylcyclohexa-3,5-diene-1,2-diol + NAD+ = biphenyl-2,3-diol + NADH + H+
Class: Oxidoreductases > Acting on the CH-CH group of donors > With NAD+ or NADP+ as acceptor
Synonyms: 2,3-dihydro-2,3-dehydroxybiphenyl-2,3-dehydrogenase, 2,3-dihydro-2,3-dihydroxybiphenyl dehydrogenase, 2,3-dihydroxy-4-phenylhexa-4,6-diene dehydrogenase, B2,3D, BephB, biphenyl dehydrogenase, biphenyl dihydrodiol dehydrogenase, Biphenyl-2,3-dihydro-2,3-diol dehydrogenase, biphenyl-2,3-dihydrodiol 2,3-dehydrogenase, biphenyl-2,3-dihydrodiol-2,3-dehydrogenase, Biphenyl-cis-diol dehydrogenase, BphB, BphBB-356, BphBB356, cis-2,3-dihydro-2,3-dihydroxybiphenyl dehydrogenase, cis-biphenyl-2,3-dihydrodiol-2,3-dehydrogenase, More, NAD-dependent cis-2,3-dihydrobiphenyl-2,3-diol dehydrogenase
KEGG pathways: Microbial metabolism in diverse environments
MetaCyc pathways: biphenyl degradation; diphenyl ethers degradation

Protein in Comamonas testosteroni: studied in [Vedadi 2000]; gene bphB [Sylvestre 1996, Sylvestre 2004]; bphB (Q46381) [Barriault 1999, Dhindwal 2011]; bphB (Q46381) (gene bphB) [Patil 2010]
Reaction and mechanism in Comamonas testosteroni: cis-3-phenylcyclohexa-3,5-diene-1,2-diol + NAD+ = biphenyl-2,3-diol + NADH + H+ (catalytic triad is formed by the conserved residues SEr142, Tyr153, and Lys159) [Sylvestre 2004]
Natural substrates and products in Comamonas testosteroni: cis-2,3-dihydro-2,3-dihydroxybiphenyl + NAD(P)+ -> 2,3-dihydroxybiphenyl + NAD(P)H (second step of the metabolic pathway for the bacterial degradation of biphenyl) [Vedadi 2000]; cis-2,3-dihydro-2,3-dihydroxybiphenyl + NAD+ -> 2,3-dihydroxybiphenyl + NADH (biphenyl degradation pathway) [Sylvestre 1996, Barriault 1999]; 3,4-dihydro-3,4-dihydroxy-2,2',5,5'-tetrachlorobiphenyl + NAD+ -> 3,4-dihydroxy-2,2',5,5'-tetrachlorobiphenyl + NADH [Barriault 1999]; cis-1,2-dihydro-1,2-dihydroxynaphthalene + NAD+ -> ? + NADH [Barriault 1999]; cis-3-phenylcyclohexa-3,5-diene-1,2-diol + NAD+ -> biphenyl-2,3-diol + NADH [Sylvestre 2004]; enzyme catalyzes the second step in the biphenyl catabolic degradation pathway, substrate spectrum of the organism in vivo, overview [Sylvestre 2004]
Substrates and products in Comamonas testosteroni: cis-2,3-dihydro-2,3-dihydroxybiphenyl + NAD(P)+ -> 2,3-dihydroxybiphenyl + NAD(P)H [Vedadi 2000]; cis-2,3-dihydro-2,3-dihydroxybiphenyl + NAD+ -> 2,3-dihydroxybiphenyl + NADH [Sylvestre 1996, Barriault 1999]; 2,2',5,5'-tetrachlorobiphenyl + NAD+ -> 2,2',5,5'-tetrachloro-3,4-dihydroxybiphenyl + NADH [Sylvestre 2004]; enzyme shows a broad substrate specificity [Sylvestre 2004]; 3,4-dihydro-3,4-dihydroxy-2,2',5,5'-tetrachlorobiphenyl + NAD+ -> 3,4-dihydroxy-2,2',5,5'-tetrachlorobiphenyl + NADH [Dhindwal 2011]
Cofactors in Comamonas testosteroni: NAD(P)+ [Vedadi 2000]; NAD+ (essential cofactor for His-taggged enzyme) [Sylvestre 1996]; NAD+ [Barriault 1999]; NADP+ is a poor cofactor, probably due to Asp at position 36 [Sylvestre 2004]; NAD+ (260fold preferred over NADP+) [Sylvestre 2004]; NAD+ (required) [Patil 2010]; NADH [Dhindwal 2011]
KM in Comamonas testosteroni: 0.00024 mM for NAD(P)+ (at pH 9 and 25°C) [Vedadi 2000]; 0.0031 mM for cis-2,3-dihydro-2,3-dihydroxybiphenyl (at pH 9 and 25°C) [Vedadi 2000]; 0.073 mM for 2,3-dihydro-2,3,-dihydroxybiphenyl (activity measured with 1 micromol NAD+ in the reaction mixture at pH 9.5 and 37°C) [Sylvestre 1996]; 0.0039 mM for cis-2,3-dihydro-2,3-dihydroxybiphenyl (with 2.5 mM NAD+) [Barriault 1999]; 0.28 mM for cis-1,2-dihydro-1,2-dihydroxynaphthalene (with 2.5 mM NAD+) [Barriault 1999]; 1.5 mM for 3,4-dihydro-3,4-dihydroxy-2,2',5,5'-tetrachlorobiphenyl (with 2.5 mM NAD+) [Barriault 1999]
kcat in Comamonas testosteroni: 0.123 s-1 for 3,4-dihydro-3,4-dihydroxy-2,2',5,5'-tetrachlorobiphenyl (with 2.5 mM NAD+) [Barriault 1999]; 0.38 s-1 for cis-2,3-dihydro-2,3-dihydroxybiphenyl (with 2.5 mM NAD+) [Barriault 1999]; 0.9 s-1 for cis-1,2-dihydro-1,2-dihydroxynaphthalene (with 2.5 mM NAD+) [Barriault 1999]
Specific activity in Comamonas testosteroni: 17.4 µmol/min/mg (after purification at 25°C and pH 9) [Vedadi 2000]; 46 µmol/min/mg [Sylvestre 1996]
Subunits in Comamonas testosteroni: tetramer (4 * 29400, electrospray mass spectrometry) [Vedadi 2000]; tetramer [Sylvestre 1996, Dhindwal 2011]; x * 29400, about [Patil 2010]
Molecular weight in Comamonas testosteroni: 29400 Da (4 * 29400, electrospray mass spectrometry) [Vedadi 2000]; 123000 Da (native protein, gel filtration) [Sylvestre 1996]; 29400 Da (x * 29400, about) [Patil 2010]
pH optimum in Comamonas testosteroni: 9-9.5 [Vedadi 2000]; 9.5 (recombinant His-tagged enzyme) [Sylvestre 1996]
Temperature optimum in Comamonas testosteroni: 55 °C [Sylvestre 1996]
Storage in Comamonas testosteroni: -20°C stable in 50% glycerol for months [Vedadi 2000]; -70°C for months [Sylvestre 1996]
Crystal structure in Comamonas testosteroni: purified recombinant detagged BphB, sitting drop vapour diffusion method, 0.001 ml of 10 mg/ml protein in 20 mM HEPES, pH 8.0, 10% glycerol, and 300 mM NaCl, are mixed with 0.001 ml of reservoir solution containing 0.2 M sodium malonate, pH 6.0, and 20% PEG 3350, 20% glycerol is used as cryoprotectant, X-ray diffractiuon structure determination and analysis at 2.8 A resolution [Patil 2010]; the crystal structures of the apoenzyme, the binary complex with NAD+, and the ternary complexes with NAD-2,3-dihydroxybiphenyl and NAD+-4,4'-dihydroxybiphenyl are determined at 2.2-, 2.5-, 2.4-, and 2.1 A resolutions, respectively. A series of conformational changes in the substrate binding loop that occur during ligand binding are identified [Dhindwal 2011]
Cloning in Comamonas testosteroni: gene bphB, overexpression of N-terminally His-tagged BphB in Escherichia coli strain BL21 (DE3) [Patil 2010]
Purification in Comamonas testosteroni: ammonium sulfate precipitation, DEAE-Sepharose chromatography, yield about 50 mg of enzyme/l of cell culture [Vedadi 2000]; recombinant His-tagged BphB from Escherichia coli strain BL21 (DE3) to homogeneity by niockel affinity chromatography, the His-tag is cleaved off followed by ultrafiltration and gel filtration [Patil 2010]
Names used in Comamonas testosteroni: 2,3-dihydro-2,3-dehydroxybiphenyl-2,3-dehydrogenase [Sylvestre 2004]; BphB [Sylvestre 2004, Patil 2010]; enzyme belongs to the short-chain alcohol dehydrogenase/reductase family [Sylvestre 2004]; biphenyl dihydrodiol dehydrogenase [Patil 2010]; BphBB356 [Patil 2010]; cis-biphenyl-2,3-dihydrodiol-2,3-dehydrogenase [Patil 2010]; the enzyme belongs to the short-chain alcohol dehydrogenase/reductase, SDR, family [Patil 2010]; biphenyl dehydrogenase [Dhindwal 2011]; BphBB-356 [Dhindwal 2011]

Protein in Burkholderia sp.: enzyme BphB [Seeger 2003, Sylvestre 2004]
Natural substrates and products in Burkholderia sp.: 7-hydroxy-8-methylisoflavone + 2 NAD+ + 2 H2O -> 7,2',3'-trihydroxy-8-methylisoflavone + 2 NADH + 2 H+ (2-step biotransformation in cooperation with biphenyl-2,3-dioxygenase, BphA, catalyzing the first step and BphB the second step, recombinant enzymes in Escherichia coli cells) [Seeger 2003]; 7-hydroxyisoflavone + 2 NAD+ + 2 H2O -> 7,3',4'-trihydroxyisoflavone + 2 NADH + 2 H+ (2-step biotransformation in cooperation with biphenyl-2,3-dioxygenase, BphA, catalyzing the first step and BphB the second step, recombinant enzymes in Escherichia coli cells) [Seeger 2003]; biotransformation of natural and synthetic isoflavonoids by the recombinant enzyme, overview [Seeger 2003]; cis-3-phenylcyclohexa-3,5-diene-1,2-diol + NAD+ -> biphenyl-2,3-diol + NADH [Sylvestre 2004]; enzyme catalyzes the second step in the biphenyl catabolic degradation pathway, substrate spectrum of the organism in vivo, overview [Sylvestre 2004]
Substrates and products in Burkholderia sp.: 7,2',3'-trihydroxy-8-methyl-2',3'-dihydro-isoflavone + NAD+ -> 7,2',3'-trihydroxy-8-methylisoflavone + NADH (recombinant enzyme) [Seeger 2003]; 7,3',4'-trihydroxy-3',4'-dihydro-isoflavone + NAD+ -> 7,3',4'-trihydroxyisoflavone + NADH (recombinant enzyme) [Seeger 2003]; enzyme shows a broad substrate specificity [Seeger 2003, Sylvestre 2004]; 2,2',5,5'-tetrachlorobiphenyl + NAD+ -> 2,2',5,5'-tetrachloro-3,4-dihydroxybiphenyl + NADH [Sylvestre 2004]
Cofactors in Burkholderia sp.: NAD+ [Seeger 2003, Sylvestre 2004]
pH optimum in Burkholderia sp.: 7.5 (assay at, medium for in vivo experiments) [Seeger 2003]
Temperature optimum in Burkholderia sp.: 30 °C (assay at, cell culture temperature for in vivo experiments) [Seeger 2003]
Cloning in Burkholderia sp.: functional coexpression of enzymes BphB and BphA in Escherichia coli, gene construct bphA1A2A3A4B in the plasmid vector [Seeger 2003]
Names used in Burkholderia sp.: biphenyl-2,3-dihydrodiol 2,3-dehydrogenase [Seeger 2003]; BphB [Seeger 2003, Sylvestre 2004]; 2,3-dihydro-2,3-dehydroxybiphenyl-2,3-dehydrogenase [Sylvestre 2004]; enzyme belongs to the short-chain alcohol dehydrogenase/reductase family [Sylvestre 2004]

Protein in Pandoraea pnomenusa: studied in [Piccoli 2014, Zhang 2018]
Natural substrates and products in Pandoraea pnomenusa: cis-3-phenylcyclohexa-3,5-diene-1,2-diol + NAD+ -> biphenyl-2,3-diol + NADH + H+ [Piccoli 2014, Zhang 2018]
Substrates and products in Pandoraea pnomenusa: cis-2,3-dihydro-2,3-dihydroxy-4,4'-dichlorobiphenyl + NAD+ -> (not stated) [Zhang 2018]; cis-2,3-dihydro-2,3-dihydroxybiphenyl + NAD+ -> (not stated) [Zhang 2018]; cis-3-phenylcyclohexa-3,5-diene-1,2-diol + NAD+ -> biphenyl-2,3-diol + NADH + H+ [Zhang 2018]
Cofactors in Pandoraea pnomenusa: NAD+ (dependent on) [Piccoli 2014]; NAD+ dependent on [Zhang 2018]
Function in Pandoraea pnomenusa: evolution (PbBphB is a member of the short-chain dehydrogenase/reductase (SRD) family) [Piccoli 2014]; metabolism (NAD-dependent cis-2,3-dihydrobiphenyl-2,3-diol dehydrogenase (BphB) catalyzes the second step of the PCB catabolic pathway in bacteria) [Piccoli 2014]; the pocket between strand beta6 and helix alpha8 is the substrate-binding region and corresponds to a disordered region (Leu199-Ser206) in the structures of the apo and binary forms, dynamic behavior of the substrate binding loop. In the holo form, BPY stabilizes the conformation of the binding loop by interacting through the aromatic rings of reaction product 2,3-dihydroxybiphenyl with Val207 and Pro208 residues. Ile204 makes a hydrophobic interaction with the NAD+ cofactor only in the holo simulation. The lack of the latter interaction in the apo and in the binary forms explains the extended mobility of this region in the other two binding states of the protein [Piccoli 2014]; physiological function (the enzyme is the key enzyme in the biphenyl/polychlorinated biphenyl catabolic pathway) [Piccoli 2014]
Subunits in Pandoraea pnomenusa: homodimer (2 * 29400, functional form) [Piccoli 2014]; three-dimensional enzyme structure analysis, crystal structure analysis of PpBphB, PDB ID 3ZV5, molecular dynamics simulations, overview [Piccoli 2014]
Crystal structure in Pandoraea pnomenusa: crystal structure analysis of PpBphB, PDB ID 3ZV5, overview [Piccoli 2014]
Names used in Pandoraea pnomenusa: BphB [Piccoli 2014, Zhang 2018]; NAD-dependent cis-2,3-dihydrobiphenyl-2,3-diol dehydrogenase [Piccoli 2014]; cis-2,3-dihydro-2,3-dihydroxybiphenyl dehydrogenase [Zhang 2018]

Protein in Pseudomonas sp.: studied in [Seeger 1995]; bphB (P47227) [Hülsmeyer 1998]
Reaction and mechanism in Pseudomonas sp.: cis-3-phenylcyclohexa-3,5-diene-1,2-diol + NAD+ = biphenyl-2,3-diol + NADH + H+ (a two-step reaction mechanism is proposed) [Hülsmeyer 1998]
Natural substrates and products in Pseudomonas sp.: cis-2,3-dihydro-2,3-dihydroxybiphenyl + ? -> 2,3-dihydroxybiphenyl + ? (polychlorobiphenyl catabolic pathway) [Seeger 1995]
Substrates and products in Pseudomonas sp.: cis-2,3-dihydro-2,3-dihydroxybiphenyl + ? -> 2,3-dihydroxybiphenyl + ? [Seeger 1995]; cis-3-phenylcyclohexa-3,5-diene-1,2-diol + NAD+ -> biphenyl-2,3-diol + NADH + H+ (modeling studies indicate that the substrate is bound in a deep hydrophobic cleft close to the nicotinamide moiety of the NAD+ cofactor. These studies further suggest that Asn143 is a key determinant of substrate specificity) [Hülsmeyer 1998]
Function in Pseudomonas sp.: physiological function (the enzyme is involved in the aerobic biodegradation of polychlorinated biphenyls) [Hülsmeyer 1998]
Crystal structure in Pseudomonas sp.: the crystal structure of the NAD+-enzyme complex is determined by molecular replacement and refined to an R-value of 17.9% at 2.0 A [Hülsmeyer 1998]
Names used in Pseudomonas sp.: BephB [Hülsmeyer 1998]; cis-biphenyl-2,3-dihydrodiol-2,3-dehydrogenase [Hülsmeyer 1998]

Protein in Burkholderia sp. LB400: enzyme BphB [Seeger 2003, Sylvestre 2004]
Natural substrates and products in Burkholderia sp. LB400: 7-hydroxy-8-methylisoflavone + 2 NAD+ + 2 H2O -> 7,2',3'-trihydroxy-8-methylisoflavone + 2 NADH + 2 H+ (2-step biotransformation in cooperation with biphenyl-2,3-dioxygenase, BphA, catalyzing the first step and BphB the second step, recombinant enzymes in Escherichia coli cells) [Seeger 2003]; 7-hydroxyisoflavone + 2 NAD+ + 2 H2O -> 7,3',4'-trihydroxyisoflavone + 2 NADH + 2 H+ (2-step biotransformation in cooperation with biphenyl-2,3-dioxygenase, BphA, catalyzing the first step and BphB the second step, recombinant enzymes in Escherichia coli cells) [Seeger 2003]; biotransformation of natural and synthetic isoflavonoids by the recombinant enzyme, overview [Seeger 2003]; cis-3-phenylcyclohexa-3,5-diene-1,2-diol + NAD+ -> biphenyl-2,3-diol + NADH [Sylvestre 2004]; enzyme catalyzes the second step in the biphenyl catabolic degradation pathway, substrate spectrum of the organism in vivo, overview [Sylvestre 2004]
Substrates and products in Burkholderia sp. LB400: 7,2',3'-trihydroxy-8-methyl-2',3'-dihydro-isoflavone + NAD+ -> 7,2',3'-trihydroxy-8-methylisoflavone + NADH (recombinant enzyme) [Seeger 2003]; enzyme shows a broad substrate specificity [Seeger 2003, Sylvestre 2004]; 2,2',5,5'-tetrachlorobiphenyl + NAD+ -> 2,2',5,5'-tetrachloro-3,4-dihydroxybiphenyl + NADH [Sylvestre 2004]

Protein in Dyella ginsengisoli: studied in [Qu 2013]
Substrates and products in Dyella ginsengisoli: cis-indole-2,3-dihydrodiol + NAD+ -> 2,3-dihydroxyindole + NADH (isatin can be formed by spontaneously isomerization of 2,3-dihydroxyindole, which is formed from cis-indole-2,3-dihydrodiol catalyzed by BphB) [Qu 2013]
Cloning in Dyella ginsengisoli: the genes encoding biphenyl dioxygenase (BphA) and biphenyl-2,3-dihydrodiol 2,3-dehydrogenase (BphB) are cloned from Dyella ginsengisoli LA-4 and heterologously expressed in Escherichia coli. The feasibility of indole transformation to indigo by strain BphA LA-4 is predicted by molecular docking studies [Qu 2013]
Names used in Dyella ginsengisoli: biphenyl-2,3-dihydrodiol 2,3-dehydrogenase [Qu 2013]; BphB [Qu 2013]

Protein in Pandoraea pnomenusa B-356: studied in [Piccoli 2014, Zhang 2018]
Natural substrates and products in Pandoraea pnomenusa B-356: cis-3-phenylcyclohexa-3,5-diene-1,2-diol + NAD+ -> biphenyl-2,3-diol + NADH + H+ [Piccoli 2014, Zhang 2018]
Substrates and products in Pandoraea pnomenusa B-356: cis-2,3-dihydro-2,3-dihydroxy-4,4'-dichlorobiphenyl + NAD+ -> (not stated) [Zhang 2018]; cis-2,3-dihydro-2,3-dihydroxybiphenyl + NAD+ -> (not stated) [Zhang 2018]; cis-3-phenylcyclohexa-3,5-diene-1,2-diol + NAD+ -> biphenyl-2,3-diol + NADH + H+ [Zhang 2018]

Protein in Burkholderia cepacia: studied in [Barriault 1999]
Natural substrates and products in Burkholderia cepacia: 3,4-dihydro-3,4-dihydroxy-2,2',5,5'-tetrachlorobiphenyl + NAD+ -> 3,4-dihydroxy-2,2',5,5'-tetrachlorobiphenyl + NADH [Barriault 1999]
Cofactors in Burkholderia cepacia: NAD+ [Barriault 1999]

Protein in Pseudomonas sp. LB400: studied in [Seeger 1995]
Natural substrates and products in Pseudomonas sp. LB400: cis-2,3-dihydro-2,3-dihydroxybiphenyl + ? -> 2,3-dihydroxybiphenyl + ? (polychlorobiphenyl catabolic pathway) [Seeger 1995]
Substrates and products in Pseudomonas sp. LB400: cis-2,3-dihydro-2,3-dihydroxybiphenyl + ? -> 2,3-dihydroxybiphenyl + ? [Seeger 1995]

Protein in Burkholderia cepacia LB400: studied in [Barriault 1999]
Natural substrates and products in Burkholderia cepacia LB400: 3,4-dihydro-3,4-dihydroxy-2,2',5,5'-tetrachlorobiphenyl + NAD+ -> 3,4-dihydroxy-2,2',5,5'-tetrachlorobiphenyl + NADH [Barriault 1999]

Protein in Comamonas testosteroni B-356: bphB (Q46381) (gene bphB) [Patil 2010]

References:
[Vedadi 2000] Vedadi, M.; Barriault, D.; Sylvestre, M; Powlowski, J. Active site residues of cis-2,3-dihydro-2,3-dihydroxybiphenyl dehydrogenase from Comamonas testosteroni strain B-356 (2000), Biochemistry, 39, 5028-5034.
[Sylvestre 1996] Sylvestre, M.; Hurtubise, Y.; Barriault, D.; Bergeron, J.; Ahmad, D. Characterization of active recombinant 2,3-dihydro-2,3-dihydroxybiphenyl dehydrogenase from Comamonas testosteroni B-356 and sequence of the encoding gene (bphB) (1996), Appl. Environ. Microbiol., 62, 2710-2715.
[Barriault 1999] Barriault, D.; Vedadi, M.; Powlowski, J.; Sylvestre, M. cis-2,3-Dihydro-2,3-dihydroxybiphenyl dehydrogenase and cis-1,2-dihydro-1,2-dihydroxynaphathalene dehydrogenase catalyze dehydrogenation of the same range of substrates (1999), Biochem. Biophys. Res. Commun., 260, 181-187.
[Seeger 1995] Seeger, M.; Timmis, K.N.; Hofer, B. Degradation of chlorobiphenyls catalyzed by the bph-encoded biphenyl-2,3-dioxygenase and biphenyl-2,3-dihydrodiol-2,3-dehydrogenase of Pseudomonas sp. LB400 (1995), FEMS Microbiol. Lett., 133, 259-264.
[Seeger 2003] Seeger, M.; Gonzalez, M.; Camara, B.; Munoz, L.; Ponce, E.; Mejias, L.; Mascayano, C.; Vasquez, Y.; Sepulveda-Boza, S. Biotransformation of natural and synthetic isoflavonoids by two recombinant microbial enzymes (2003), Appl. Environ. Microbiol., 69, 5045-5050.
[Sylvestre 2004] Sylvestre, M. Genetically modified organisms to remediate polychlorinated biphenyls. Where do we stand? (2004), Int. Biodeter. Biodegrad., 54, 153-162.
[Patil 2010] Patil, D.N.; Tomar, S.; Sylvestre, M.; Kumar, P. Expression, purification, crystallization and preliminary crystallographic studies of cis-biphenyl-2,3-dihydrodiol-2,3-dehydrogenase from Pandoraea pnomenusa B-356 (2010), Acta Crystallogr. Sect. F, 66, 1517-1520.
[Qu 2013] Qu, Y.; Xu, B.; Zhang, X.; Ma, Q.; Zhou, H.; Kong, C.; Zhang, Z.; Zhou, J. Biotransformation of indole by whole cells of recombinant biphenyl dioxygenase and biphenyl-2,3-dihydrodiol-2,3-dehydrogenase (2013), Biochem. Eng. J., 72, 54-60.
[Dhindwal 2011] Dhindwal, S.; Patil, D.N.; Mohammadi, M.; Sylvestre, M.; Tomar, S.; Kumar, P. Biochemical studies and ligand-bound structures of biphenyl dehydrogenase from Pandoraea pnomenusa strain B-356 reveal a basis for broad specificity of the enzyme (2011), J. Biol. Chem., 286, 37011-37022.
[Hülsmeyer 1998] Hülsmeyer, M.; Hecht, H.J.; Niefind, K.; Hofer, B.; Eltis, L.D.; Timmis, K.N.; Schomburg, D. Crystal structure of cis-biphenyl-2,3-dihydrodiol-2,3-dehydrogenase from a PCB degrader at 2.0 A resolution (1998), Protein Sci., 7, 1286-1293.
[Piccoli 2014] Piccoli, S.; Musiani, F.; Giorgetti, A. Dynamic characterization and substrate binding of cis-2,3-dihydrobiphenyl-2,3-diol dehydrogenase - an enzyme used in bioremediation (2014), J. Mol. Model., 20, 2531 .
[Zhang 2018] Zhang, R.; Shi, X.; Sun, Y.; Zhang, Q.; Wang, W. Insights into the catalytic mechanism of dehydrogenase BphB A quantum mechanics/molecular mechanics study (2018), Chemosphere, 208, 69-76 .